MNXR204643: reaction in the MetaNetX namespace

Reaction: PMF (MNXM01) [side 1] + dopamine (MNXM205) [side 1] + L-dopa (MNXM279) [side 2] + Na(+) (MNXM27) [side 2] = PMF (MNXM01) [side 2] + dopamine (MNXM205) [side 2] + L-dopa (MNXM279) [side 1] + Na(+) (MNXM27) [side 1]
Mass and charge balanced. Transport between compartments.
Compounds:
- PMF (MNXM01; mnx:PMF), H, charge 1, SMILES [H+]
- dopamine (MNXM205; chebi:59905), C8H12NO2, charge 1, SMILES [NH3+]CCC1=CC=C(O)C(O)=C1
- L-dopa (MNXM279; chebi:57504), C9H11NO4, charge 0, SMILES [NH3+][C@@H](CC1=CC=C(O)C(O)=C1)C(=O)[O-]
- Na(+) (MNXM27; chebi:29101), Na, charge 1, SMILES [Na+]

The same reaction in each source database:
- VMH DOPA34DHPHEt6: h [cytosol] + L-dopa [extracellular] + Dopamine [cytosol] + Sodium [extracellular] => h [extracellular] + L-dopa [cytosol] + Sodium [cytosol] + Dopamine [extracellular]
